TGFB activates Smad 2/3 and Smad1 pathway
The Role of TGF-β Receptors in Fibrosis. Sashidhar Nakerakanti, et al. Open Rheumatol J. 2012;6:156-162. PMC3396054, F3

TGF-β activates Smad 2/3 and Smad1 pathway. Activation of classical Smad 2/3 pathway promotes wound healing. Elevated levels of Endoglin in fibroblasts promote Smad1 signaling leading to autocrine upregulation of CCN2 and promoting fibrosis.

Candidate Homo sapiens genes, from OCR of the figure and alias matching: SMAD2, SMAD3, SMAD1, CCN2
